A KEGG BRITE hierarchy

[Class I fusion proteins]
Retroviridae
  K19287 env, gp160; HIV envelope glycoprotein gp160
  K19259 env; Deltaretrovirus envelope glycoprotein gp62
Coronaviridae
  K24152 S; SARS coronavirus spike glycoprotein
  K24324 S; MERS coronavirus spike glycoprotein
  K24325 S; Betacoronavirus (excluding SARS and MERS) spike glycoprotein
  K19254 S; Coronaviridae (excluding betacoronavirus) spike glycoprotein
Filoviridae
  K24533 GP2; Cuevavirus envelope glycoprotein 2
  K24534 GP; Ebolavirus envelope glycoprotein
  K24535 GP; Marburgvirus envelope glycoprotein
Paramyxoviridae
  K24545 F; Avulavirus fusion glycoprotein F0
  K24547 F; Henipavirus fusion glycoprotein F0
  K19379 F; Morbillivirus fusion glycoprotein F0
  K24548 F; Respirovirus fusion glycoprotein F0
  K24549 F; Rubulavirus fusion glycoprotein F0
Pneumoviridae
  K19261 F; Pneumoviridae fusion glycoprotein F0
Arenaviridae
  K24320 GPC; Old World arenavirus glycoprotein
  K24322 GPC; New World clade A arenavirus glycoprotein
  K24321 GPC; New World clade B/D arenavirus glycoprotein
  K24323 GPC; New World clade C arenavirus glycoprotein
Orthomyxoviridae
  K19251 HA; Influenza A virus hemagglutinin
  K25502 HA; Influenza B virus hemagglutinin
  K19253 HE, HEF; Influenza C virus hemagglutinin-esterase-fusion glycoprotein [EC:3.1.1.53]
Metazoa
  K24395 ERVW-1; syncytin-1
  K24396 ERVFRD-1; syncytin-2
  K24616 ERVPABLB-1, CAR1; endogenous retrovirus group PABLB member 1 Env polyprotein
  K24612 ERVFC1; endogenous retrovirus group FC1 Env polyprotein
  K24613 ERVV; endogenous retrovirus group V Env polyprotein
  K24614 ERVMER34-1; endogenous retroviral envelope protein HEMO
  K24615 ERV3-1; endogenous retrovirus group 3 member 1 Env polyprotein

[Class II fusion proteins]
Matonaviridae
  K24860 p110; Rubivirus structral polyprotein
Togaviridae
  K19288 p130; Alphavirus structral polyprotein
Flaviviridae
  K25003 E; Flavivirus envelope protein E
Hantaviridae
  K24571 GP; Orthohantavirus envelopment polyprotein
  K24572 GP; Orthobunyavirus envelopment polyprotein
Nairoviridae
  K24573 GP; Orthonairovirus envelopment polyprotein
Phenuiviridae
  K24859 GP; Phenuiviridae envelopment polyprotein
Metazoa
  K24617 EFF-1; eff-1
  K24618 AFF-1; cell fusion protein aff-1

[Class III fusion proteins]
Rhabdoviridae
  K24588 G; Ephemerovirus glycoprotein
  K24589 G; Lyssavirus glycoprotein
  K24590 G; Vesiculovirus glycoprotein
Orthomyxoviridae
  K24591 GP; Thogotovirus envelope glycoprotein
Herpesviridae
  K19255 gB; Herpesviridae envelope glycoprotein B
  K19264 gD; Simplexvirus envelope glycoprotein D
  K19434 gH, UL22; Simplexvirus envelope glycoprotein H
  K19435 gL, UL1; Simplexvirus envelope glycoprotein L
  K24585 BZLF2; Lymphocryptovirus glycoprotein 42
  K24586 A7; Macavirus C-type lectin protein A7
  K22773 gB, UL55; Betaherpesvirinae envelope glycoprotein B
  K22777 gH, UL75; Cytomegalovirus envelope glycoprotein H
  K22778 gL, UL115; Cytomegalovirus envelope glycoprotein L
Baculoviridae
  K24587 GP64; Alphabaculovirus major envelope glycoprotein

[Class IV fusion proteins]
Reoviridae
  K24592 NSP1-1; Rotavirus nonstructural protein 1-1
  K24593 p14; Orthoreovirus FAST protein

[Unclassified viral fusion proteins]
Hepadnaviridae
  K23128 S; Orthohepadnavirus large envelope protein
Reoviridae
  K19249 VP4; Rotavirus outer capsid protein VP4
  K24596 VP7; Rotavirus outer capsid protein VP7
  K24597 VP6; Rotavirus inner capsid protein VP6
  K24598 VP2; Rotavirus core capsid protein VP2
Flaviviridae
  K24861 E1; Hepatitis C virus envelope glycoprotein E1
Poxviridae
  K24599 HA; Orthopoxvirus hemagglutinin
  K24600 A21L; Orthopoxvirus virion membrane protein A21
  K21529 A28L; Orthopoxvirus envelope protein A28
  K24601 F9; Orthopoxvirus protein F9
  K24602 G3L; Orthopoxvirus protein G3
  K24603 G9R; Orthopoxvirus myristoylated protein G9
  K24604 H2R; Orthopoxvirus late protein H2
  K24605 I2L; Orthopoxvirus protein I2
  K24606 J5L, L5L; Orthopoxvirus protein J5
  K24607 L1R; Orthopoxvirus protein L1
  K24608 L5R; Orthopoxvirus protein L5

This hierarchy is Viral Fusion Proteins.
KEGG BRITE hierarchy ko03210
